NIN (Homo sapiens): relations recorded in Comparative Toxicogenomics Database
Gene-to-gene relations here were derived automatically, often by joining two papers through a shared chemical. They need not mean that one gene acts on the other.

NIN has its expression controlled by INS [PMID 28628672]; NOG [PMID 27188386].
NIN is affected by (-)-epigallocatechin 3-gallate [PMID 35701726]; 2,3,7,8-tetrachlorodibenzodioxine [PMID 21354282, 22903824]; 3-isobutyl-1-methyl-7H-xanthine [PMID 28628672]; 4,4'-sulfonyldiphenol [PMID 28628672]; Aroclor 1254 [PMID 16934159]; CGP 52608 [PMID 28238834]; Copper [PMID 20971185]; N(alpha)-methyl-L-tryptophan [PMID 31054353]; Nicotine [PMID 16949557]; Resveratrol [PMID 23557933]; acrolein [PMID 32699268]; alpha-pinene [PMID 32699268]; aristolochic acid A [PMID 33212167]; atrazine [PMID 22378314]; benzo[a]pyrene [PMID 19770486, 21632981, 26238291, 27901495]; benzo[a]pyrene diol epoxide I [PMID 19150397]; cadmium dichloride [PMID 25596134]; caffeine [PMID 35688186]; chloroacetaldehyde [PMID 25596134]; cidofovir anhydrous [PMID 25596134]; cisplatin [PMID 25596134]; clodronic acid [PMID 25596134]; cyclosporin A [PMID 19770486, 25596134]; dexamethasone [PMID 28628672]; dioxygen [PMID 25596134].
NIN is affected by dorsomorphin [PMID 27188386]; doxorubicin [PMID 29803840]; entinostat [PMID 26272509, 27188386]; ifosfamide [PMID 25596134]; indometacin [PMID 28628672]; lead(0) [PMID 28903495]; methyl methanesulfonate [PMID 23649840]; methylmercury chloride [PMID 28001369]; ozone [PMID 32699268]; paracetamol [PMID 17562736, 22230336, 25458485, 25596134, 29067470, 33387578]; perfluorooctane-1-sulfonic acid [PMID 27153767]; quercetin [PMID 15221776]; sunitinib [PMID 31533062]; trichostatin A [PMID 26272509, 27188386]; tubocurarine [PMID 16949557]; valproic acid [PMID 23179753, 24935251, 25979313, 26272509, 27188386, 28001369 and 1 more]; volatile organic compound [PMID 32699268]; vorinostat [PMID 26272509, 27188386].
NIN is in a complex with RORA.